an 11,12-saturated fatty acyl-CoA (cpd41335) in ModelSEED biochemistry

formula C33H53N7O17P3RS, charge -4; SMILES *CCCCCCCCCCCC(=O)SCCNC(=O)CCNC(=O)[C@H](O)C(C)(C)COP(=O)([O-])OP(=O)([O-])OC[C@H]1O[C@@H](n2cnc3c(N)ncnc32)[C@H](O)[C@@H]1OP(=O)([O-])[O-]

ChEBI 84948

Consumed in:
- O2 + 2 H+ + an 11,12-saturated fatty acyl-CoA + 2 Fe(II)-[cytochrome b5] <=> 2 H2O + Cis-Delta-11-acyl-CoAs + 2 Fe(III)-[cytochrome b5] (rxn49712)
- O2 + 2 H+ + an 11,12-saturated fatty acyl-CoA + 2 Fe(II)-[cytochrome b5] <=> 2 H2O + Delta-11-acyl-CoAs + 2 Fe(III)-[cytochrome b5] (rxn52274)